# phencyclidine
Type: synthetic organic

Targets:
GluN2A [GRIN2A] (channel blocker, non-selective; human)
GluN2B [GRIN2B] (channel blocker, non-selective; human)
GluN2C [GRIN2C] (channel blocker, non-selective; pIC50 7.1; human; PMID 17303642)
GluN2D [GRIN2D] (channel blocker, non-selective; human)